Calreticulin (CRT) exposure in the response to immunogenic cell death (ICD) inducers
Calreticulin—Multifunctional Chaperone in Immunogenic Cell Death: Potential Significance as a Prognostic Biomarker in Ovarian Cancer Patients. Michal Kielbik, et al. Cells. 2021 Jan;10(1):130. PMC7827772, F3

Mechanism of calreticulin (CRT) exposure in the response to immunogenic cell death (ICD) inducers. After exposition of cells to stress factors causing ICD, the loss of ER homeostasis leads to activation of unfolded protein response (UPR) signaling pathways. During ICD, protein kinase R-like endoplasmic reticulum kinase (PERK) activation leads to the phosphorylation of α-subunit of eukaryotic initiation factor 2 (eIF2α), inducing the downstream ER stress: pre-apoptotic, caspase 8-based cleavage of B-cell receptor-associated protein 31 (BAP31) and activation of BCL2-associated X protein (Bax), as well as Bcl-2 homologous antagonist/killer (Bak). Finally, CRT that has transited to the Golgi apparatus is exocytosed through soluble N-ethylmaleimide-sensitive fusion protein-attachment protein receptor (SNARE)—dependent pathway. Exocytic vesicles fuse with plasma membrane by interactions between SNAREs related with vesicles and synaptosome associated protein 23/25 (SNAP23/25) associated with cell membrane and CRT is exposed on the cell membrane of dying cell.

Automatic matches of the figure's words to Homo sapiens gene names (unchecked): ATF6, BAX, SNAP23
